Irani2015 - Genome-scale metabolic model of P.pastoris N-glycosylation (BioModels BIOMD0000001096): Vacuolar trasnport
Organism: Komagataella pastoris
2 reactions.

reaction | equation | compartment | EC | gene rule | PMID
r1422: alpha,alpha-Trehalose vacuolar transport | H+_H [cytosol] + alpha,alpha-Trehalose_C12H22O11 [cytosol] <=> H+_H [vacuole] + alpha,alpha-Trehalose_C12H22O11 [vacuole] | several | - | - | -
r1423: D-Mannose vacuolar transport | D-Mannose_C6H12O6 [vacuole] <=> D-Mannose_C6H12O6 [cytosol] | several | - | - | -